Peptidoglycan recycling in Cronobacter sakazakii (strain ATCC BAA-894) (Enterobacter sakazakii)

Class: Cell wall biogenesis

Member: Anhydro-N-acetylmuramic acid kinase, gene anmK (ESA_01999), UniProt A7MMK0, EC 2.7.1.170
  1,6-anhydro-N-acetyl-beta-muramate + ATP + H2O = N-acetyl-D-muramate 6-phosphate + ADP + H(+) [RHEA:24952]
  Function: Catalyzes the specific phosphorylation of 1,6-anhydro-N-acetylmuramic acid (anhMurNAc) with the simultaneous cleavage of the 1,6-anhydro ring, generating MurNAc-6-P. Is required for the utilization of anhMurNAc either imported from the medium or derived from its own cell wall murein, and thus plays a role in cell wall recycling.
  Evidence for the pathway: by sequence model
Member: N-acetylmuramic acid 6-phosphate etherase, gene murQ (ESA_00699), UniProt A7MGZ1, EC 4.2.1.126
  N-acetyl-D-muramate 6-phosphate + H2O = N-acetyl-D-glucosamine 6-phosphate + (R)-lactate [RHEA:26410]
  Evidence for the pathway: by sequence model
Member: Beta-hexosaminidase, gene nagZ (ESA_02237), UniProt A7MFT1, EC 3.2.1.52
  Hydrolysis of terminal non-reducing N-acetyl-D-hexosamine residues in N-acetyl-beta-D-hexosaminides.
  Location: Cytoplasm
  Function: Plays a role in peptidoglycan recycling by cleaving the terminal beta-1,4-linked N-acetylglucosamine (GlcNAc) from peptide-linked peptidoglycan fragments, giving rise to free GlcNAc, anhydro-N-acetylmuramic acid and anhydro-N-acetylmuramic acid-linked peptides.
  Evidence for the pathway: by sequence model
